Xirp2 (MGI:MGI:2685198)
Organism: Mus musculus
Type: Gene Ontology causal activity model

Annotated activities:
- Xirp2 has alpha-actinin binding [direct assay: PMID 17046827]
- Xirp2 acts causally upstream of or within ventricular septum development [mutant phenotype: PMID 20360251]
- Xirp2 acts causally upstream of or within cell-cell junction organization [mutant phenotype: PMID 20360251]
- Xirp2 acts causally upstream of or within cardiac muscle tissue morphogenesis [mutant phenotype: PMID 20360251]
- Xirp2 has protein binding; input Eef1a1 [physical interaction: PMID 21689717]
Other statements:
- Xirp2 (located in Z disc (part of cardiac muscle cell; part of heart)) [direct assay: PMID 17046827]